MNXR135206: D-Alanine:2-oxoglutarate aminotransferase

Reaction: D-alanine (MNXM1105731) + Crosslinked peptidoglycan (MNXM16928) = Murein (MNXM93597)
Not balanced or not checked.
Compounds:
- D-alanine (MNXM1105731; chebi:57416), C3H7NO2, charge 0, SMILES C[C@@H]([NH3+])C(=O)[O-]
- Crosslinked peptidoglycan (MNXM16928; keggC:C05896)
- Murein (MNXM93597; seedM:cpd11771)
EC numbers: 2.6.1.21 (D-amino-acid transaminase)

The same reaction in each source database:
- ModelSEED rxn06302 (D-Alanine:2-oxoglutarate aminotransferase): D-Alanine + Crosslinked peptideglycan = Murein
